Text mining of the figure suggests these Homo sapiens genes: FYN, SRC, LYN, HCK, BRAF, SOD3, VEGFA

Caption: Suggested positive feedback loop in SOD3 signal transduction. Phosphorylation of RTKs activates the cell membrane associated SRC proto-oncogene family members that contribute to RAS GTP loading and stimulation of mitogenic signal transduction to BRAF, MEK1/2, and ERK1/2 kinases. In vitro transient transfection of RAS, BRAF, MEK1/2, and ERK1/2 increases both SOD3 mRNA and protein expression hence suggesting mitogen pathway induced SOD3 synthesis. SOD3 production results in increased synthesis of growth promoters, such as VEGF and cyclin D1, and increased activation of activator protein 1 (AP1) and cAMP response element-binding protein (CREB). Importantly, SOD3 activates cell surface receptor tyrosine kinases (RTKs), increases phosphorylation of SRC family members, and regulates the GTP loading to small GTPases, such as RAS.
Paper: Extracellular Superoxide Dismutase: Growth Promoter or Tumor Suppressor?. Mikko O. Laukkanen. Oxid Med Cell Longev. 2016;2016:3612589. PMC4880707, F1
Pathway figure: Suggested positive feedback loop in SOD3 signal transduction
